Reaction: CoA (MNXM727276) + an O-acylpseudotropine (MNXM96089) = an acyl-CoA (MNXM729253) + pseudotropine (MNXM733337)
Not balanced or not checked.
Compounds:
- CoA (MNXM727276; chebi:57287), C21H32N7O16P3S, charge -4, SMILES CC(C)(COP(=O)([O-])OP(=O)([O-])OC[C@H]1O[C@@H](N2C=NC3=C2N=CN=C3N)[C@H](O)[C@@H]1OP(=O)([O-])[O-])[C@@H](O)C(=O)NCCC(=O)NCCS
- an O-acylpseudotropine (MNXM96089; chebi:52657), C9H14NO2*, charge 0, SMILES [*]C(=O)O[C@@H]1C[C@H]2CC[C@@H](C1)N2C
- an acyl-CoA (MNXM729253; metacycM:ACYL-COA), C22H31N7O17P3S*, charge -4, SMILES [*]C(=O)SCCNC(=O)CCNC(=O)[C@H](O)C(C)(C)COP(=O)([O-])OP(=O)([O-])OC[C@H]1O[C@@H](N2C=NC3=C2N=CN=C3N)[C@H](O)[C@@H]1OP(=O)([O-])[O-]
- pseudotropine (MNXM733337; chebi:57493), C8H16NO, charge 1, SMILES C[NH+]1[C@@H]2CC[C@H]1C[C@H](O)C2

The same reaction in each source database:
- MetaCyc: an acyl-CoA + pseudotropine => an O-acylpseudotropine + coenzyme A

Names: pseudotropine acyltransferase
EC numbers: 2.3.1.186 (pseudotropine acyltransferase)
Source identifiers: MetaCyc RXN-9295
MetaNetX MNXR150400
